# BirA regulon

Organism: Lactobacillus plantarum WCFS1
Source: RegPrecise 3
Regulator type: Transcription factor
Regulation mode: repressor
Size: 4 genes in 2 operons
Method: comparative genomics reconstruction; positions are relative to the first gene's start codon

Regulated operons:
- bioY-birA-yemC. Site: ACAGTAACC-(16)-GGTTACTGT at -76 (score 7.7). Genes: bioY (lp_0336): Substrate-specific component BioY of biotin ECF transporter; birA (lp_0337): Biotin biosynthesis repressor; Biotin-protein ligase (EC 6.3.4.15); yemC (lp_0338): Zinc finger protein.
- birA. Sites: ATTGTACAC-(16)-GGTTACATT at -158 (score 7.7); TTAGTTAAC-(16)-GTTAACTAA at -55 (score 8.1). Genes: birA (lp_0854): Biotin biosynthesis repressor; Biotin-protein ligase (EC 6.3.4.15).

Biological process: Biotin biosynthesis
Effector: Biotin
Regulator family: BirA
Regulator locus tag: lp_0854, lp_0337
Regulog: BirA - Lactobacillaceae
